# NUPR1
Type: protein
Organism: Homo sapiens
Identifier: O60356
Protein name: Nuclear protein 1

Curated causal relations that act on it:
1. ATF4 (Cyclic AMP-dependent transcription factor ATF-4) increases the expression of NUPR1 by transcriptional regulation (indirect).
  Evidence (PMID 19946894; Homo sapiens, HeLa cell): Nuclear protein 1 induced by ATF4 in response to various stressors acts as a positive regulator on the transcriptional activation of ATF4.